Arsenic (part 31 of 41)
Homo sapiens, Comparative Toxicogenomics Database, MeSH D001151

- [[sodium arsenite results in increased abundance of Arsenic] co-treated with [manganese chloride results in increased abundance of Manganese]] results in decreased expression of SLC37A3 mRNA (PMID 39836092)
- [sodium arsenite results in increased abundance of Arsenic] which results in decreased expression of SLC37A4 mRNA (PMID 39836092)
- [Palmitic Acid co-treated with Arsenic] affects the expression of SLC38A2 mRNA (PMID 33736254)
- [[sodium arsenite results in increased abundance of Arsenic] co-treated with [manganese chloride results in increased abundance of Manganese]] results in decreased expression of SLC38A2 mRNA (PMID 39836092)
- [sodium arsenite results in increased abundance of Arsenic] which results in decreased expression of SLC38A2 mRNA (PMID 39836092)
- [sodium arsenite results in increased abundance of Arsenic] which results in increased expression of SLC38A3 mRNA (PMID 39836092)
- [[sodium arsenite results in increased abundance of Arsenic] co-treated with [manganese chloride results in increased abundance of Manganese]] results in decreased expression of SLC38A8 mRNA (PMID 39836092)
- [sodium arsenite results in increased abundance of Arsenic] which results in decreased expression of SLC39A10 mRNA (PMID 39836092)
- [[sodium arsenite results in increased abundance of Arsenic] co-treated with [manganese chloride results in increased abundance of Manganese]] results in increased expression of SLC39A14 mRNA (PMID 39836092)
- [sodium arsenite results in increased abundance of Arsenic] which results in increased expression of SLC39A14 mRNA (PMID 39836092)
- SLC39A2 gene SNP results in increased susceptibility to Arsenic (PMID 21947419)
- [sodium arsenate results in increased abundance of Arsenic] which results in decreased expression of SLC39A2 mRNA (PMID 32525701)
- [[sodium arsenite results in increased abundance of Arsenic] co-treated with [manganese chloride results in increased abundance of Manganese]] results in increased expression of SLC39A6 mRNA (PMID 39836092)
- [[sodium arsenite results in increased abundance of Arsenic] co-treated with [manganese chloride results in increased abundance of Manganese]] results in increased expression of SLC3A2 mRNA (PMID 39836092)
- [sodium arsenite results in increased abundance of Arsenic] which results in increased expression of SLC3A2 mRNA (PMID 39836092)
- ferrostatin-1 inhibits the reaction [[sodium arsenite results in increased abundance of Arsenic] which results in decreased expression of SLC40A1 protein] (PMID 37879473)
- salvianolic acid A inhibits the reaction [[sodium arsenite results in increased abundance of Arsenic] which results in decreased expression of SLC40A1 protein] (PMID 37879473)
- [sodium arsenite results in increased abundance of Arsenic] which results in decreased expression of SLC40A1 protein (PMID 37879473)
- [sodium arsenite results in increased abundance of Arsenic] which results in increased expression of SLC40A1 mRNA (PMID 39836092)
- [[sodium arsenite results in increased abundance of Arsenic] co-treated with [manganese chloride results in increased abundance of Manganese]] results in increased expression of SLC41A1 mRNA (PMID 39836092)
- [sodium arsenite results in increased abundance of Arsenic] which results in increased expression of SLC41A1 mRNA (PMID 39836092)
- [[sodium arsenite results in increased abundance of Arsenic] co-treated with [manganese chloride results in increased abundance of Manganese]] results in increased expression of SLC41A2 mRNA (PMID 39836092)
- [sodium arsenite results in increased abundance of Arsenic] which results in increased expression of SLC41A2 mRNA (PMID 39836092)
- [sodium arsenite results in increased abundance of Arsenic] which results in increased expression of SLC41A3 mRNA (PMID 39836092)
- [[sodium arsenite results in increased abundance of Arsenic] co-treated with [manganese chloride results in increased abundance of Manganese]] results in increased expression of SLC43A2 mRNA (PMID 39836092)
- [sodium arsenite results in increased abundance of Arsenic] which results in increased expression of SLC43A2 mRNA (PMID 39836092)
- [sodium arsenate results in increased abundance of Arsenic] which results in increased expression of SLC43A3 mRNA (PMID 32525701)
- [sodium arsenite results in increased abundance of Arsenic] which results in increased expression of SLC48A1 mRNA (PMID 39836092)
- [[sodium arsenite results in increased abundance of Arsenic] co-treated with [manganese chloride results in increased abundance of Manganese]] results in increased expression of SLC4A11 mRNA (PMID 39836092)
- [sodium arsenite results in increased abundance of Arsenic] which results in increased expression of SLC4A11 mRNA (PMID 39836092)
- [sodium arsenite results in increased abundance of Arsenic] which results in increased expression of SLC4A1AP mRNA (PMID 39836092)
- [[sodium arsenite results in increased abundance of Arsenic] co-treated with [manganese chloride results in increased abundance of Manganese]] results in increased expression of SLC50A1 mRNA (PMID 39836092)
- [sodium arsenite results in increased abundance of Arsenic] which results in increased expression of SLC51A mRNA (PMID 39836092)
- [[sodium arsenite results in increased abundance of Arsenic] co-treated with [manganese chloride results in increased abundance of Manganese]] results in decreased expression of SLC52A1 mRNA (PMID 39836092)
- [sodium arsenate results in increased abundance of Arsenic] which results in decreased expression of SLC5A1 mRNA (PMID 32525701)
- [[sodium arsenite results in increased abundance of Arsenic] co-treated with [manganese chloride results in increased abundance of Manganese]] results in increased expression of SLC66A1 mRNA (PMID 39836092)
- [sodium arsenite results in increased abundance of Arsenic] which results in increased expression of SLC66A1 mRNA (PMID 39836092)
- [[sodium arsenite results in increased abundance of Arsenic] co-treated with [manganese chloride results in increased abundance of Manganese]] results in increased expression of SLC67A2 mRNA (PMID 39836092)
- [[sodium arsenite results in increased abundance of Arsenic] co-treated with [manganese chloride results in increased abundance of Manganese]] results in decreased expression of SLC68A1 mRNA (PMID 39836092)
- [sodium arsenite results in increased abundance of Arsenic] which results in decreased expression of SLC68A1 mRNA (PMID 39836092)
- [sodium arsenate results in increased abundance of Arsenic] which results in increased expression of SLC6A10P mRNA (PMID 32525701)
- [sodium arsenate results in increased abundance of Arsenic] which results in decreased expression of SLC6A12 mRNA (PMID 32525701)
- [sodium arsenate results in increased abundance of Arsenic] which results in increased expression of SLC6A6 mRNA (PMID 32525701)
- [sodium arsenite results in increased abundance of Arsenic] which results in increased expression of SLC6A6 mRNA (PMID 39836092)
- [sodium arsenate results in increased abundance of Arsenic] which results in increased expression of SLC6A8 mRNA (PMID 32525701)
- [sodium arsenite results in increased abundance of Arsenic] which results in decreased expression of SLC75A1 mRNA (PMID 39836092)
- [sodium arsenite results in increased abundance of Arsenic] which results in increased expression of SLC7A1 mRNA (PMID 39836092)
- [[sodium arsenite results in increased abundance of Arsenic] co-treated with [manganese chloride results in increased abundance of Manganese]] results in increased expression of SLC7A11 mRNA (PMID 39836092)
- [sodium arsenite results in increased abundance of Arsenic] which results in increased expression of SLC7A11 mRNA (PMID 39836092)
- [[sodium arsenite results in increased abundance of Arsenic] co-treated with [manganese chloride results in increased abundance of Manganese]] results in increased expression of SLC7A2 mRNA (PMID 39836092)
- [[sodium arsenite results in increased abundance of Arsenic] co-treated with [manganese chloride results in increased abundance of Manganese]] results in increased expression of SLC7A5 mRNA (PMID 39836092)
- [[sodium arsenite results in increased abundance of Arsenic] co-treated with [manganese chloride results in increased abundance of Manganese]] results in decreased expression of SLC8A1 mRNA (PMID 39836092)
- [sodium arsenite results in increased abundance of Arsenic] which results in decreased expression of SLC8A1 mRNA (PMID 39836092)
- [sodium arsenite results in increased abundance of Arsenic] which results in decreased expression of SLC8B1 mRNA (PMID 39836092)
- [[sodium arsenite results in increased abundance of Arsenic] co-treated with [manganese chloride results in increased abundance of Manganese]] results in increased expression of SLC9A1 mRNA (PMID 39836092)
- [[sodium arsenite results in increased abundance of Arsenic] co-treated with [manganese chloride results in increased abundance of Manganese]] results in increased expression of SLC9A7 mRNA (PMID 39836092)
- [sodium arsenite results in increased abundance of Arsenic] which results in increased expression of SLC9A7 mRNA (PMID 39836092)
- [[sodium arsenite results in increased abundance of Arsenic] co-treated with [manganese chloride results in increased abundance of Manganese]] results in decreased expression of SLC9D1 mRNA (PMID 39836092)
- [sodium arsenite results in increased abundance of Arsenic] which results in decreased expression of SLC9D1 mRNA (PMID 39836092)
- SLCO1B1 gene SNP affects the abundance of Arsenic metabolite (PMID 23970802)
- [[sodium arsenite results in increased abundance of Arsenic] co-treated with [manganese chloride results in increased abundance of Manganese]] results in decreased expression of SLCO2A1 mRNA (PMID 39836092)
- [sodium arsenite results in increased abundance of Arsenic] which results in decreased expression of SLCO2A1 mRNA (PMID 39836092)
- SLCO2B1 protein results in increased transport of Arsenic (PMID 22214486)
- [[sodium arsenite results in increased abundance of Arsenic] co-treated with [manganese chloride results in increased abundance of Manganese]] results in increased expression of SLCO4A1 mRNA (PMID 39836092)
- [sodium arsenite results in increased abundance of Arsenic] which results in increased expression of SLCO4A1 mRNA (PMID 39836092)
- [sodium arsenite results in increased abundance of Arsenic] which results in increased expression of SLFN12 mRNA (PMID 39836092)
- [[sodium arsenite results in increased abundance of Arsenic] co-treated with [manganese chloride results in increased abundance of Manganese]] results in increased expression of SLIRP mRNA (PMID 39836092)
- [sodium arsenite results in increased abundance of Arsenic] which results in increased expression of SLIRP mRNA (PMID 39836092)
- [[sodium arsenite results in increased abundance of Arsenic] co-treated with [manganese chloride results in increased abundance of Manganese]] results in decreased expression of SLIT3 mRNA (PMID 39836092)
- [sodium arsenite results in increased abundance of Arsenic] which results in decreased expression of SLIT3 mRNA (PMID 39836092)
- [[sodium arsenite results in increased abundance of Arsenic] co-treated with [manganese chloride results in increased abundance of Manganese]] results in decreased expression of SLITRK5 mRNA (PMID 39836092)
- [sodium arsenite results in increased abundance of Arsenic] which results in decreased expression of SLITRK5 mRNA (PMID 39836092)
- [sodium arsenate results in increased abundance of Arsenic] which results in decreased expression of SLPI mRNA (PMID 32525701)
- [sodium arsenite results in increased abundance of Arsenic] which results in increased expression of SLU7 mRNA (PMID 39836092)
- [sodium arsenate results in increased abundance of Arsenic] which results in decreased expression of SLURP1 mRNA (PMID 32525701)
- [sodium arsenite results in increased abundance of Arsenic] which results in decreased expression of SLX1A-SULT1A3 mRNA (PMID 39836092)
- [[sodium arsenite results in increased abundance of Arsenic] co-treated with [manganese chloride results in increased abundance of Manganese]] results in decreased expression of SMAD2 mRNA (PMID 39836092)
- [sodium arsenite results in increased abundance of Arsenic] which results in decreased expression of SMAD2 mRNA (PMID 39836092)
- trichostatin A inhibits the reaction [Arsenic results in increased expression of SMAD2 protein] (PMID 39617304)
- Decitabine inhibits the reaction [Arsenic results in increased expression of SMAD3 protein] (PMID 39617304)
- [[sodium arsenite results in increased abundance of Arsenic] co-treated with [manganese chloride results in increased abundance of Manganese]] results in decreased expression of SMAD3 mRNA (PMID 39836092)
- [sodium arsenite results in increased abundance of Arsenic] which results in decreased expression of SMAD3 mRNA (PMID 39836092)
- trichostatin A promotes the reaction [Arsenic results in increased expression of SMAD3 protein] (PMID 39617304)
- [[sodium arsenite results in increased abundance of Arsenic] co-treated with [manganese chloride results in increased abundance of Manganese]] results in decreased expression of SMAD4 mRNA (PMID 39836092)
- [[sodium arsenite results in increased abundance of Arsenic] co-treated with [manganese chloride results in increased abundance of Manganese]] results in decreased expression of SMAD6 mRNA (PMID 39836092)
- [sodium arsenite results in increased abundance of Arsenic] which results in decreased expression of SMAD6 mRNA (PMID 39836092)
- [[sodium arsenite results in increased abundance of Arsenic] co-treated with [manganese chloride results in increased abundance of Manganese]] results in decreased expression of SMAD7 mRNA (PMID 39836092)
- [sodium arsenate results in increased abundance of Arsenic] which results in decreased expression of SMAGP mRNA (PMID 32525701)
- [[sodium arsenite results in increased abundance of Arsenic] co-treated with [manganese chloride results in increased abundance of Manganese]] results in increased expression of SMAGP mRNA (PMID 39836092)
- [sodium arsenite results in increased abundance of Arsenic] which results in increased expression of SMAGP mRNA (PMID 39836092)
- [sodium arsenite results in increased abundance of Arsenic] which results in decreased expression of SMARCA1 mRNA (PMID 39836092)
- [sodium arsenite results in increased abundance of Arsenic] which results in decreased expression of SMARCA4 mRNA (PMID 39836092)
- [sodium arsenite results in increased abundance of Arsenic] which results in decreased expression of SMARCB1 mRNA (PMID 39836092)
- [[sodium arsenite results in increased abundance of Arsenic] co-treated with [manganese chloride results in increased abundance of Manganese]] results in decreased expression of SMC2 mRNA (PMID 39836092)
- [sodium arsenite results in increased abundance of Arsenic] which results in decreased expression of SMC2 mRNA (PMID 39836092)
- [sodium arsenite results in increased abundance of Arsenic] which results in decreased expression of SMC5 mRNA (PMID 39836092)
- [sodium arsenite results in increased abundance of Arsenic] which results in decreased expression of SMCHD1 mRNA (PMID 39836092)
- [sodium arsenate results in increased abundance of Arsenic] which results in decreased expression of SMCO4 mRNA (PMID 32525701)
- [[sodium arsenite results in increased abundance of Arsenic] co-treated with [manganese chloride results in increased abundance of Manganese]] results in increased expression of SMCR8 mRNA (PMID 39836092)
- [sodium arsenite results in increased abundance of Arsenic] which results in decreased expression of SMG6 mRNA (PMID 39836092)
- [sodium arsenite results in increased abundance of Arsenic] which results in increased expression of SMIM13 mRNA (PMID 39836092)
- [sodium arsenite results in increased abundance of Arsenic] which results in increased expression of SMIM15 mRNA (PMID 39836092)
- [sodium arsenate results in increased abundance of Arsenic] which results in decreased expression of SMIM5 mRNA (PMID 32525701)
- [[sodium arsenite results in increased abundance of Arsenic] co-treated with [manganese chloride results in increased abundance of Manganese]] results in increased expression of SMN1 mRNA (PMID 39836092)
- [sodium arsenite results in increased abundance of Arsenic] which results in increased expression of SMN1 mRNA (PMID 39836092)
- [[sodium arsenite results in increased abundance of Arsenic] co-treated with [manganese chloride results in increased abundance of Manganese]] results in decreased expression of SMOC1 mRNA (PMID 39836092)
- [sodium arsenite results in increased abundance of Arsenic] which results in decreased expression of SMOC1 mRNA (PMID 39836092)
- [sodium arsenate results in increased abundance of Arsenic] which results in decreased expression of SMPD3 mRNA (PMID 32525701)
- [sodium arsenite results in increased abundance of Arsenic] which results in decreased expression of SMPD4 mRNA (PMID 39836092)
- [[sodium arsenite results in increased abundance of Arsenic] co-treated with [manganese chloride results in increased abundance of Manganese]] results in increased expression of SMTN mRNA (PMID 39836092)
- [sodium arsenite results in increased abundance of Arsenic] which results in increased expression of SMTN mRNA (PMID 39836092)
- [[sodium arsenite results in increased abundance of Arsenic] co-treated with [manganese chloride results in increased abundance of Manganese]] results in increased expression of SMUG1 mRNA (PMID 39836092)
- [sodium arsenite results in increased abundance of Arsenic] which results in increased expression of SMYD3 mRNA (PMID 39836092)
- [[sodium arsenite results in increased abundance of Arsenic] co-treated with [manganese chloride results in increased abundance of Manganese]] results in decreased expression of SMYD4 mRNA (PMID 39836092)
- [sodium arsenite results in increased abundance of Arsenic] which results in decreased expression of SMYD4 mRNA (PMID 39836092)
- 2-(4-morpholinyl)-8-phenyl-4H-1-benzopyran-4-one inhibits the reaction [[sodium arsenite results in increased abundance of Arsenic] which results in increased expression of SNAI1 mRNA] (PMID 39818140)
- 2-(4-morpholinyl)-8-phenyl-4H-1-benzopyran-4-one inhibits the reaction [[sodium arsenite results in increased abundance of Arsenic] which results in increased expression of SNAI1 protein] (PMID 33396024, 39818140)
- bafilomycin A1 promotes the reaction [[sodium arsenite results in increased abundance of Arsenic] which results in increased expression of SNAI1 protein] (PMID 32645460)
- [Genistein co-treated with Lapatinib] inhibits the reaction [[sodium arsenite results in increased abundance of Arsenic] which results in increased expression of SNAI1 protein] (PMID 33396024)
- Genistein inhibits the reaction [[sodium arsenite results in increased abundance of Arsenic] which results in increased expression of SNAI1 mRNA] (PMID 33396024)
- Genistein inhibits the reaction [[sodium arsenite results in increased abundance of Arsenic] which results in increased expression of SNAI1 protein] (PMID 33396024)
- Lapatinib inhibits the reaction [[sodium arsenite results in increased abundance of Arsenic] which results in increased expression of SNAI1 mRNA] (PMID 33396024)
- Lapatinib inhibits the reaction [[sodium arsenite results in increased abundance of Arsenic] which results in increased expression of SNAI1 protein] (PMID 33396024)
- LY 290042 inhibits the reaction [[sodium arsenite results in increased abundance of Arsenic] which results in increased expression of SNAI1 mRNA] (PMID 33396024)
- pyrazolanthrone inhibits the reaction [[sodium arsenite results in increased abundance of Arsenic] which results in increased expression of SNAI1 mRNA] (PMID 33396024)
- reparixin inhibits the reaction [[sodium arsenite results in increased abundance of Arsenic] which results in increased expression of SNAI1 protein] (PMID 33396024)
- SB 203580 inhibits the reaction [[sodium arsenite results in increased abundance of Arsenic] which results in increased expression of SNAI1 mRNA] (PMID 33396024)
- SB 203580 inhibits the reaction [[sodium arsenite results in increased abundance of Arsenic] which results in increased expression of SNAI1 protein] (PMID 33396024)
- [sodium arsenite results in increased abundance of Arsenic] which results in increased expression of SNAI1 mRNA (PMID 32645460, 33396024, 39818140)
- [sodium arsenite results in increased abundance of Arsenic] which results in increased expression of SNAI1 protein (PMID 32645460, 33396024, 39818140)
- stattic inhibits the reaction [[sodium arsenite results in increased abundance of Arsenic] which results in increased expression of SNAI1 mRNA] (PMID 33396024)
- stattic inhibits the reaction [[sodium arsenite results in increased abundance of Arsenic] which results in increased expression of SNAI1 protein] (PMID 33396024)
- U 0126 inhibits the reaction [[sodium arsenite results in increased abundance of Arsenic] which results in increased expression of SNAI1 mRNA] (PMID 33396024)
- U 0126 inhibits the reaction [[sodium arsenite results in increased abundance of Arsenic] which results in increased expression of SNAI1 protein] (PMID 33396024)
- 2-(4-morpholinyl)-8-phenyl-4H-1-benzopyran-4-one inhibits the reaction [[sodium arsenite results in increased abundance of Arsenic] which results in increased expression of SNAI2 protein] (PMID 33396024)
- [Arsenic co-treated with Estradiol] results in decreased expression of SNAI2 mRNA (PMID 33047385)
- [Genistein co-treated with Lapatinib] inhibits the reaction [[sodium arsenite results in increased abundance of Arsenic] which results in increased expression of SNAI2 protein] (PMID 33396024)
- Genistein inhibits the reaction [[sodium arsenite results in increased abundance of Arsenic] which results in increased expression of SNAI2 mRNA] (PMID 33396024)
- Genistein inhibits the reaction [[sodium arsenite results in increased abundance of Arsenic] which results in increased expression of SNAI2 protein] (PMID 33396024)
- Lapatinib inhibits the reaction [[sodium arsenite results in increased abundance of Arsenic] which results in increased expression of SNAI2 mRNA] (PMID 33396024)
- Lapatinib inhibits the reaction [[sodium arsenite results in increased abundance of Arsenic] which results in increased expression of SNAI2 protein] (PMID 33396024)
- LY 290042 inhibits the reaction [[sodium arsenite results in increased abundance of Arsenic] which results in increased expression of SNAI2 mRNA] (PMID 33396024)
- pyrazolanthrone inhibits the reaction [[sodium arsenite results in increased abundance of Arsenic] which results in increased expression of SNAI2 mRNA] (PMID 33396024)
- pyrazolanthrone inhibits the reaction [[sodium arsenite results in increased abundance of Arsenic] which results in increased expression of SNAI2 protein] (PMID 33396024)
- reparixin inhibits the reaction [[sodium arsenite results in increased abundance of Arsenic] which results in increased expression of SNAI2 protein] (PMID 33396024)
- SB 203580 inhibits the reaction [[sodium arsenite results in increased abundance of Arsenic] which results in increased expression of SNAI2 protein] (PMID 33396024)
- [sodium arsenite results in increased abundance of Arsenic] which results in increased expression of SNAI2 mRNA (PMID 33396024, 39836092)
- [sodium arsenite results in increased abundance of Arsenic] which results in increased expression of SNAI2 protein (PMID 33396024)
- stattic inhibits the reaction [[sodium arsenite results in increased abundance of Arsenic] which results in increased expression of SNAI2 mRNA] (PMID 33396024)
- stattic inhibits the reaction [[sodium arsenite results in increased abundance of Arsenic] which results in increased expression of SNAI2 protein] (PMID 33396024)
- U 0126 inhibits the reaction [[sodium arsenite results in increased abundance of Arsenic] which results in increased expression of SNAI2 mRNA] (PMID 33396024)
- U 0126 inhibits the reaction [[sodium arsenite results in increased abundance of Arsenic] which results in increased expression of SNAI2 protein] (PMID 33396024)
- [Arsenic co-treated with Estradiol] results in increased expression of SNAI3 mRNA (PMID 33047385)
- [sodium arsenite results in increased abundance of Arsenic] which results in increased expression of SNAP29 mRNA (PMID 39836092)
- [sodium arsenate results in increased abundance of Arsenic] which results in increased expression of SNAPC1 mRNA (PMID 32525701)
- [[sodium arsenite results in increased abundance of Arsenic] co-treated with [manganese chloride results in increased abundance of Manganese]] results in increased expression of SNAPC2 mRNA (PMID 39836092)
- [sodium arsenite results in increased abundance of Arsenic] which results in increased expression of SNAPC2 mRNA (PMID 39836092)
- [[sodium arsenite results in increased abundance of Arsenic] co-treated with [manganese chloride results in increased abundance of Manganese]] results in increased expression of SNAPC3 mRNA (PMID 39836092)
- [sodium arsenite results in increased abundance of Arsenic] which results in increased expression of SNAPC3 mRNA (PMID 39836092)
- [[sodium arsenite results in increased abundance of Arsenic] co-treated with [manganese chloride results in increased abundance of Manganese]] results in increased expression of SNAPC4 mRNA (PMID 39836092)
- Arsenic promotes the reaction [SNCA protein binds to SNCA protein] (PMID 27413109)
- [[sodium arsenite results in increased abundance of Arsenic] co-treated with [manganese chloride results in increased abundance of Manganese]] results in decreased expression of SNCA mRNA (PMID 39836092)
- [sodium arsenite results in increased abundance of Arsenic] which results in decreased expression of SNF8 mRNA (PMID 39836092)
- [sodium arsenate results in increased abundance of Arsenic] which results in decreased expression of SNHG12 mRNA (PMID 32525701)
- [sodium arsenate results in increased abundance of Arsenic] which results in decreased expression of SNHG32 mRNA (PMID 32525701)
- [[sodium arsenite results in increased abundance of Arsenic] co-treated with [manganese chloride results in increased abundance of Manganese]] results in increased expression of SNIP1 mRNA (PMID 39836092)
- [sodium arsenate results in increased abundance of Arsenic] which results in increased expression of SNORD56 mRNA (PMID 32525701)
- [[sodium arsenite results in increased abundance of Arsenic] co-treated with [manganese chloride results in increased abundance of Manganese]] results in decreased expression of SNRNP200 mRNA (PMID 39836092)
- [sodium arsenite results in increased abundance of Arsenic] which results in decreased expression of SNRNP200 mRNA (PMID 39836092)
- [sodium arsenite results in increased abundance of Arsenic] which results in decreased expression of SNRNP25 mRNA (PMID 39836092)
- [sodium arsenite results in increased abundance of Arsenic] which results in decreased expression of SNRNP35 mRNA (PMID 39836092)
- [[sodium arsenite results in increased abundance of Arsenic] co-treated with [manganese chloride results in increased abundance of Manganese]] results in increased expression of SNRPB2 mRNA (PMID 39836092)
- [sodium arsenite results in increased abundance of Arsenic] which results in increased expression of SNRPB2 mRNA (PMID 39836092)
- [sodium arsenite results in increased abundance of Arsenic] which results in increased expression of SNRPD3 mRNA (PMID 39836092)
- [sodium arsenite results in increased abundance of Arsenic] which results in increased expression of SNRPF mRNA (PMID 39836092)
- [[sodium arsenite results in increased abundance of Arsenic] co-treated with [manganese chloride results in increased abundance of Manganese]] results in decreased expression of SNX1 mRNA (PMID 39836092)
- [sodium arsenite results in increased abundance of Arsenic] which results in increased expression of SNX10 mRNA (PMID 39836092)
- [[sodium arsenite results in increased abundance of Arsenic] co-treated with [manganese chloride results in increased abundance of Manganese]] results in decreased expression of SNX14 mRNA (PMID 39836092)
- [sodium arsenite results in increased abundance of Arsenic] which results in decreased expression of SNX14 mRNA (PMID 39836092)
- [sodium arsenite results in increased abundance of Arsenic] which results in increased expression of SNX15 mRNA (PMID 39836092)
- [[sodium arsenite results in increased abundance of Arsenic] co-treated with [manganese chloride results in increased abundance of Manganese]] results in increased expression of SNX16 mRNA (PMID 39836092)
- [[sodium arsenite results in increased abundance of Arsenic] co-treated with [manganese chloride results in increased abundance of Manganese]] results in increased expression of SNX21 mRNA (PMID 39836092)
- [sodium arsenite results in increased abundance of Arsenic] which results in decreased expression of SNX24 mRNA (PMID 39836092)
- [[sodium arsenite results in increased abundance of Arsenic] co-treated with [manganese chloride results in increased abundance of Manganese]] results in decreased expression of SNX25 mRNA (PMID 39836092)
- [sodium arsenite results in increased abundance of Arsenic] which results in decreased expression of SNX25 mRNA (PMID 39836092)
- [[sodium arsenite results in increased abundance of Arsenic] co-treated with [manganese chloride results in increased abundance of Manganese]] results in increased expression of SNX4 mRNA (PMID 39836092)
- [sodium arsenite results in increased abundance of Arsenic] which results in increased expression of SNX4 mRNA (PMID 39836092)
- [[sodium arsenite results in increased abundance of Arsenic] co-treated with [manganese chloride results in increased abundance of Manganese]] results in decreased expression of SNX5 mRNA (PMID 39836092)
